# WNT5B
Organism: Homo sapiens
Protein name: Protein Wnt-5b

Receptors in cell-cell communication lists:
1. FZD1 (Frizzled-1): listed by CellCall (via LIANA), CellChatDB (via LIANA), CellChatDB v2, ConnectomeDB2025, Kirouac 2010 (via LIANA), NicheNet v2, OmniPath ligrecextra; ncWNT signalling; secreted signaling; KEGG: hsa04310; inferred from the human pair; stimulation; PMID 25605717
2. FZD2 (Frizzled-2): listed by CellCall (via LIANA), CellChatDB (via LIANA), CellChatDB v2, ConnectomeDB2025, NicheNet v2, OmniPath ligrecextra, connectomeDB2020; ncWNT signalling; secreted signaling; KEGG: hsa04310; secreted ligand; stimulation; PMID 27036869, 25605717
3. FZD8 (Frizzled-8): listed by CellCall (via LIANA), CellChatDB (via LIANA), CellChatDB v2, ConnectomeDB2025, NicheNet v2, OmniPath ligrecextra, connectomeDB2020; ncWNT signalling; secreted signaling; KEGG: hsa04310; secreted ligand; inferred from the human pair; stimulation; PMID 26849959, 20093360, 25605717
4. FZD4 (Frizzled-4): listed by CellCall (via LIANA), CellChatDB (via LIANA), CellChatDB v2, ConnectomeDB2025, LIANA consensus, OmniPath ligrecextra; ncWNT signalling; secreted signaling; KEGG: hsa04310; inferred from the human pair; stimulation; PMID 25605717
5. FZD5 (Frizzled-5): listed by CellCall (via LIANA), CellChatDB (via LIANA), CellChatDB v2, ConnectomeDB2025, NicheNet v2, OmniPath ligrecextra; ncWNT signalling; secreted signaling; KEGG: hsa04310; inferred from the human pair; stimulation; PMID 25605717
6. FZD7 (Frizzled-7): listed by CellCall (via LIANA), CellChatDB (via LIANA), CellChatDB v2, ConnectomeDB2025, NicheNet v2, OmniPath ligrecextra; ncWNT signalling; secreted signaling; KEGG: hsa04310; inferred from the human pair; stimulation; PMID 25605717
7. FZD10 (Frizzled-10): listed by CellCall (via LIANA), CellChatDB (via LIANA), CellChatDB v2, NicheNet v2, OmniPath ligrecextra; ncWNT signalling; secreted signaling; KEGG: hsa04310; stimulation
8. FZD3 (Frizzled-3): listed by CellCall (via LIANA), CellChatDB (via LIANA), CellChatDB v2, NicheNet v2, OmniPath ligrecextra; ncWNT signalling; secreted signaling; KEGG: hsa04310; stimulation; PMID 16273260, 15578921
9. FZD6 (Frizzled-6): listed by CellCall (via LIANA), CellChatDB (via LIANA), CellChatDB v2, NicheNet v2, OmniPath ligrecextra; ncWNT signalling; secreted signaling; KEGG: hsa04310; stimulation; PMID 16273260
10. FZD9 (Frizzled-9): listed by CellCall (via LIANA), CellChatDB (via LIANA), CellChatDB v2, NicheNet v2, OmniPath ligrecextra; ncWNT signalling; secreted signaling; KEGG: hsa04310; stimulation
11. FZD9+LRP5: listed by CellCall (via LIANA), Cellinker (via LIANA), ICELLNET (via LIANA), LIANA consensus
12. FZD9+LRP6: listed by CellCall (via LIANA), Cellinker (via LIANA), ICELLNET (via LIANA), LIANA consensus
13. KLRG2 (Killer cell lectin-like receptor subfamily G member 2): listed by CellPhoneDB (via LIANA), CellTalkDB, LIANA consensus, NicheNet v2; PMID 32103204
14. FZD1+LRP5: listed by ICELLNET (via LIANA), ICELLNET v2, LIANA consensus; Wnt pathway; PMID 34017835
15. FZD1+LRP6: listed by ICELLNET (via LIANA), ICELLNET v2, LIANA consensus; Wnt pathway; PMID 34017835
16. FZD2+LRP5: listed by ICELLNET (via LIANA), ICELLNET v2, LIANA consensus; Wnt pathway; PMID 34017835
17. FZD2+LRP6: listed by ICELLNET (via LIANA), ICELLNET v2, LIANA consensus; Wnt pathway; PMID 34017835
18. FZD5+LRP5: listed by ICELLNET (via LIANA), ICELLNET v2, LIANA consensus; Wnt pathway; PMID 34017835
19. FZD5+LRP6: listed by ICELLNET (via LIANA), ICELLNET v2, LIANA consensus; Wnt pathway; PMID 34017835
20. FZD6+LRP5: listed by ICELLNET (via LIANA), ICELLNET v2, LIANA consensus; Wnt pathway; PMID 34017835
21. FZD6+LRP6: listed by ICELLNET (via LIANA), ICELLNET v2, LIANA consensus; Wnt pathway; PMID 34017835
22. FZD7+LRP5: listed by ICELLNET (via LIANA), ICELLNET v2, LIANA consensus; Wnt pathway; PMID 34017835
23. FZD7+LRP6: listed by ICELLNET (via LIANA), ICELLNET v2, LIANA consensus; Wnt pathway; PMID 34017835
24. FZD8+LRP5: listed by ICELLNET (via LIANA), ICELLNET v2, LIANA consensus; Wnt pathway; PMID 26849959
25. FZD8+LRP6: listed by ICELLNET (via LIANA), ICELLNET v2, LIANA consensus; Wnt pathway; PMID 26849959
26. FZD10+LRP5: listed by ICELLNET (via LIANA), LIANA consensus
27. FZD10+LRP6: listed by ICELLNET (via LIANA), LIANA consensus
28. FZD3+LRP5: listed by ICELLNET (via LIANA), LIANA consensus
29. FZD3+LRP6: listed by ICELLNET (via LIANA), LIANA consensus
30. CER1 (Cerberus): listed by CellPhoneDB v5; Signaling by WNT inhibition; ligand-ligand; inhibitory; PMID 10067895
31. FRZB (Secreted frizzled-related protein 3): listed by CellPhoneDB v5; Signaling by WNT inhibition; ligand-ligand; inhibitory; PMID 12775774
32. FZD4+LRP5: listed by ICELLNET v2; Wnt pathway; PMID 34017835
33. FZD4+LRP6: listed by ICELLNET v2; Wnt pathway; PMID 34017835
34. LRP5 (Low-density lipoprotein receptor-related protein 5): listed by NicheNet v2
35. LRP5+FZD1: listed by CellPhoneDB v5; Signaling by WNT; ligand-receptor; PMID 24532711
36. LRP5+FZD10: listed by CellPhoneDB v5; Signaling by WNT; ligand-receptor; PMID 24532711
37. LRP5+FZD2: listed by CellPhoneDB v5; Signaling by WNT; ligand-receptor; PMID 24532711
38. LRP5+FZD3: listed by CellPhoneDB v5; Signaling by WNT; ligand-receptor; PMID 24532711
39. LRP5+FZD4: listed by CellPhoneDB v5; Signaling by WNT; ligand-receptor; PMID 24532711
40. LRP5+FZD5: listed by CellPhoneDB v5; Signaling by WNT; ligand-receptor; PMID 24532711
41. LRP5+FZD6: listed by CellPhoneDB v5; Signaling by WNT; ligand-receptor; PMID 24532711
42. LRP5+FZD7: listed by CellPhoneDB v5; Signaling by WNT; ligand-receptor; PMID 24532711
43. LRP5+FZD8: listed by CellPhoneDB v5; Signaling by WNT; ligand-receptor; PMID 24532711
44. LRP5+FZD9: listed by CellPhoneDB v5; Signaling by WNT; ligand-receptor; PMID 24532711
45. LRP6 (Low-density lipoprotein receptor-related protein 6): listed by NicheNet v2
46. LRP6+FZD1: listed by CellPhoneDB v5; Signaling by WNT; ligand-receptor; PMID 24532711
47. LRP6+FZD10: listed by CellPhoneDB v5; Signaling by WNT; ligand-receptor; PMID 24532711
48. LRP6+FZD2: listed by CellPhoneDB v5; Signaling by WNT; ligand-receptor; PMID 24532711
49. LRP6+FZD3: listed by CellPhoneDB v5; Signaling by WNT; ligand-receptor; PMID 24532711
50. LRP6+FZD4: listed by CellPhoneDB v5; Signaling by WNT; ligand-receptor; PMID 24532711
51. LRP6+FZD5: listed by CellPhoneDB v5; Signaling by WNT; ligand-receptor; PMID 24532711
52. LRP6+FZD6: listed by CellPhoneDB v5; Signaling by WNT; ligand-receptor; PMID 24532711
53. LRP6+FZD7: listed by CellPhoneDB v5; Signaling by WNT; ligand-receptor; PMID 24532711
54. LRP6+FZD8: listed by CellPhoneDB v5; Signaling by WNT; ligand-receptor; PMID 24532711
55. LRP6+FZD9: listed by CellPhoneDB v5; Signaling by WNT; ligand-receptor; PMID 24532711
56. ROR2 (Tyrosine-protein kinase transmembrane receptor ROR2): listed by ConnectomeDB2025; inferred from the human pair; PMID 38123680
57. SFRP1 (Secreted frizzled-related protein 1): listed by CellPhoneDB v5; Signaling by WNT inhibition; ligand-ligand; inhibitory; PMID 12775774
58. SFRP2 (Secreted frizzled-related protein 2): listed by CellPhoneDB v5; Signaling by WNT inhibition; ligand-ligand; inhibitory; PMID 12775774
59. SFRP4 (Secreted frizzled-related protein 4): listed by CellPhoneDB v5; Signaling by WNT inhibition; ligand-ligand; inhibitory; PMID 12775774
60. SFRP5 (Secreted frizzled-related protein 5): listed by CellPhoneDB v5; Signaling by WNT inhibition; ligand-ligand; inhibitory; PMID 12775774
61. WIF1 (Wnt inhibitory factor 1): listed by CellPhoneDB v5; Signaling by WNT inhibition; ligand-ligand; inhibitory; PMID 12775774